OptFlux repository model Nmb_iTM560: Methionine and cysteine metabolism
Organism: an organism that the file does not name
1 reaction and 1 gene.
The model file names no subsystems; reactions are grouped by the subsystem or pathway that their identifiers have in BiGG, VMH, KEGG or MetaCyc, so a group may be only a fragment of its pathway.

1. SHSL4
   O Acetyl L homoserine C6H11NO4 + Thiosulfate + Reduced thioredoxin + H+ -> L-Homocysteine + Sulfite + Oxidized thioredoxin + Acetate  (cytosol)
   Genes: NMB0802